DCUN1D4
Organism: Homo sapiens
Identifier: Q92564
Protein name: DCN1-like protein 4

Regulation collected from pathway and interaction resources:
MYC (Myc proto-oncogene protein) activates DCUN1D4 [SPIKE; PMID 17093053]
AR (Androgen receptor) regulates transcription of DCUN1D4 [HTRIdb; PMID 20610535]

Intercellular roles and location: intracellular